Automatic matches of the figure's words to Homo sapiens gene names (unchecked): NGF, IL1B, RAMP1, IL6

Caption: Proposed model for the integration of primary afferent, mast cell and sympathetic systems in supporting CRPS-related nociception. Previous reports describe the participation of primary afferent signaling and mast cell activation in supporting mediator production and, ultimately, nociceptor activation in this model. The results of our present experiments define a third β2AR/IL-6-mediated sympathetic signaling pathway. Thus pain and sensitization in CRPS may be the result of several converging pathways. The balance of contributions from these pathways may explain clinical differences between patients both in terms of the manifestations of the syndrome as well as differences in sensitivities to treatment approaches.
Paper: Epidermal adrenergic signaling contributes to inflammation and pain sensitization in a rat model of complex regional pain syndrome. Wenwu Li, et al. Pain. ;154(8):1224-1236. PMC3713848, F9
Pathway figure: Proposed model for the integration of primary afferent, mast cell and sympathetic systems in supporting CRPS-related nociception
